bcl2l1 (ZFIN:ZDB-GENE-010730-1)
Organism: Danio rerio
Type: Gene Ontology causal activity model

Annotated activities:
- bcl2l1 has cysteine-type endopeptidase inhibitor activity involved in apoptotic process [direct assay: PMID 18276161]
- bcl2l1 acts causally upstream of or within negative regulation of apoptotic process [direct assay, genetic interaction, mutant phenotype: PMID 16888646, PMID 17362906, PMID 18510930, PMID 22537491]
- bcl2l1 acts causally upstream of or within thyroid gland development [mutant phenotype: PMID 22537491]
- bcl2l1 acts causally upstream of or within tissue homeostasis [mutant phenotype: PMID 16273521]
- bcl2l1 acts causally upstream of or within regulation of serine-type endopeptidase activity [direct assay: PMID 16888646]
- bcl2l1 acts causally upstream of or within negative regulation of intrinsic apoptotic signaling pathway [direct assay: PMID 21906684]